Type: synthetic organic

Targets:
1. aurora kinase A [AURKA] (inhibitor, inhibition, non-selective; pIC50 7.2; human; PMID 30234987)
2. aurora kinase B [AURKB] (inhibitor, inhibition, non-selective; pIC50 7.5; human; PMID 30234987)
3. cyclin dependent kinase 1 [CDK1] (inhibitor, inhibition; pIC50 5.2; human; PMID 16170024)
4. cyclin dependent kinase 2 [CDK2] (inhibitor, inhibition, non-selective; pIC50 6.4; human; PMID 30234987)
5. cyclin dependent kinase 2 [CDK2] (inhibitor, inhibition, non-selective; pIC50 6.4; human; PMID 16170024)
6. cyclin dependent kinase 4 [CDK4] (inhibitor, inhibition; pIC50 5.3; human; PMID 16170024)
7. cyclin dependent kinase 5 [CDK5] (inhibitor, inhibition; pIC50 4.8; human; PMID 16170024)
8. cyclin dependent kinase 7 [CDK7] (inhibitor, inhibition; pIC50 5.4; human; PMID 16170024)
9. eukaryotic translation initiation factor 2 alpha kinase 2 [EIF2AK2] (inhibitor, inhibition; pIC50 5.7; human; PMID 21632247)

Ligand: Cdk2 inhibitor IV